carfilzomib
organism not stated, Comparative Toxicogenomics Database, MeSH C524865

Effects on cell and tissue processes:
- ABT-737 promotes the reaction [carfilzomib results in increased apoptotic process], in Cell Line, Tumor (PMID 18591385)
- carfilzomib results in increased apoptotic process, in Cell Line, Tumor (PMID 18591385)
- carfilzomib results in decreased proteasomal protein catabolic process (PMID 21634429)
- ABT-737 promotes the reaction [carfilzomib results in decreased regulation of mitochondrial membrane potential], in Cell Line, Tumor (PMID 18591385)
- carfilzomib results in decreased regulation of mitochondrial membrane potential, in Cell Line, Tumor (PMID 18591385)
